3,6-Dihydronicotinic acid <=> 3,6-Dihydropyridine
KEGG reaction R09051

Equation:
3,6-Dihydronicotinic acid <=> 3,6-Dihydropyridine

Compounds:
* 3,6-Dihydronicotinic acid (C16671, C6H7NO2)
* 3,6-Dihydropyridine (C16933, C5H7N)

Substrate-product pairs:
* 3,6-Dihydronicotinic acid / 3,6-Dihydropyridine (RC02410)

Pathways:
* Tropane, piperidine and pyridine alkaloid biosynthesis (map00960)
* Biosynthesis of secondary metabolites (map01110)

Comment:
* enzyme not yet characterized
